Fatty acid synthesis in Homo sapiens (part 2 of 2)
Subsystem of Recon3D flux-consistent model, a genome-scale metabolic model of Homo sapiens, version 3.01. It holds 239 reactions and 61 genes.

126. Long-Chain-Fatty-Acid Coenzyme A Ligase (HMR_0245), EC 6.2.1.3
   ATP + CoA + 9Z-Heptadecenoic Acid => AMP + Diphosphate + 9Z-Heptadecenoyl Coenzyme A  (cytosol)
   Genes: ACSL4 or ACSBG1 or ACSL3 or ACSBG2 or SLC27A2 or ACSL1 or ACSL6 or ACSL5

127. Long-Chain-Fatty-Acid Coenzyme A Ligase (HMR_0255), EC 6.2.1.3
   ATP + CoA + 13Z-Octadecenoic Acid => AMP + Diphosphate + 13Z-Octadecenoyl Coenzyme A  (cytosol)
   Genes: ACSL4 or ACSBG1 or ACSL3 or ACSBG2 or SLC27A2 or ACSL1 or ACSL6 or ACSL5

128. Long-Chain-Fatty-Acid Coenzyme A Ligase (HMR_0259), EC 6.2.1.3
   ATP + CoA + Vaccenic Acid => AMP + Diphosphate + 11Z-Octadecenoyl Coenzyme A  (cytosol)
   Genes: ACSL4 or ACSBG1 or ACSL3 or ACSBG2 or SLC27A2 or ACSL1 or ACSL6 or ACSL5

129. Long-Chain-Fatty-Acid Coenzyme A Ligase (HMR_0267), EC 6.2.1.3
   ATP + CoA + (9E)-Octadecenoic Acid => AMP + Diphosphate + 9E-Octadecenoic Acid  (cytosol)
   Genes: ACSL4 or ACSBG1 or ACSL3 or ACSBG2 or SLC27A2 or ACSL1 or ACSL6 or ACSL5

130. Long-Chain-Fatty-Acid Coenzyme A Ligase (HMR_0271), EC 6.2.1.3
   ATP + CoA + 7Z-Octadecenoic Acid => AMP + Diphosphate + 13Z-Octadecenoyl Coenzyme A  (cytosol)
   Genes: ACSL4 or ACSBG1 or ACSL3 or ACSBG2 or SLC27A2 or ACSL1 or ACSL6 or ACSL5

131. Long-Chain-Fatty-Acid Coenzyme A Ligase (HMR_0279), EC 6.2.1.3
   ATP + CoA + Nonadecanoic Acid => AMP + Diphosphate + Nonadecanoyl Coenzyme A  (cytosol)
   Genes: ACSL4 or ACSBG1 or ACSL3 or ACSBG2 or SLC27A2 or ACSL1 or ACSL6 or ACSL5

132. Very-Long-Chain 3-Oxoacyl Coenzyme A Synthase (HMR_2263), EC 2.3.1.199
   H+ + Malonyl Coenzyme A + Nonadecanoyl Coenzyme A => CO2 + CoA + 3-Oxoheneicosanoyl Coenzyme A  (cytosol)
   Genes: ELOVL5 or ELOVL1 or ELOVL4 or ELOVL3 or ELOVL7 or ELOVL6 or ELOVL2
   Evidence: PMID 10479480

133. Very-Long-Chain 3-Oxoacyl Coenzyme A Reductase (HMR_2264), EC 1.1.1.330
   H+ + NADPH + 3-Oxoheneicosanoyl Coenzyme A => NADP+ + 3-Hydroxyheneicosanoyl Coenzyme A  (cytosol)
   Genes: HSD17B12
   Evidence: PMID 10479480

134. Very-Long-Chain (3R)-3-Hydroxyacyl Coenzyme A Dehydratase (HMR_2265), EC 4.2.1.134
   3-Hydroxyheneicosanoyl Coenzyme A => H2O + (2E)-Heneicosenoyl Coenzyme A  (cytosol)
   Genes: HACD3 or HIGD2A or HACD1 or HACD4 or HACD2
   Evidence: PMID 10479480

135. Very-Long-Chain Enoyl Coenzyme A Reductase (HMR_2266), EC 1.3.1.93
   H+ + NADPH + (2E)-Heneicosenoyl Coenzyme A => NADP+ + Heneicosanoyl Coenzyme A  (cytosol)
   Genes: TECR or TECRL
   Evidence: PMID 10479480

136. Very-Long-Chain 3-Oxoacyl Coenzyme A Synthase (HMR_2267), EC 2.3.1.199
   H+ + Malonyl Coenzyme A + Heneicosanoyl Coenzyme A => CO2 + CoA + 3-Oxotricosanoyl Coenzyme A  (cytosol)
   Genes: ELOVL5 or ELOVL1 or ELOVL4 or ELOVL3 or ELOVL7 or ELOVL6 or ELOVL2
   Evidence: PMID 10479480

137. Very-Long-Chain 3-Oxoacyl Coenzyme A Reductase (HMR_2268), EC 1.1.1.330
   H+ + NADPH + 3-Oxotricosanoyl Coenzyme A => NADP+ + 3-Hydroxytricosanoyl Coenzyme A  (cytosol)
   Genes: HSD17B12
   Evidence: PMID 10479480

138. Very-Long-Chain (3R)-3-Hydroxyacyl Coenzyme A Dehydratase (HMR_2269), EC 4.2.1.134
   3-Hydroxytricosanoyl Coenzyme A => H2O + (2E)-Tricosenoyl Coenzyme A  (cytosol)
   Genes: HACD3 or HIGD2A or HACD1 or HACD4 or HACD2
   Evidence: PMID 10479480

139. Very-Long-Chain Enoyl Coenzyme A Reductase (HMR_2270), EC 1.3.1.93
   H+ + NADPH + (2E)-Tricosenoyl Coenzyme A => NADP+ + Tricosanoyl Coenzyme A  (cytosol)
   Genes: TECR
   Evidence: PMID 10479480

140. Long-Chain-Fatty-Acid Coenzyme A Ligase (HMR_0289), EC 6.2.1.3
   ATP + CoA + 13Z-Eicosenoic Acid => AMP + Diphosphate + 13Z-Eicosenoyl Coenzyme A  (cytosol)
   Genes: ACSL4 or ACSBG1 or ACSL3 or ACSBG2 or SLC27A2 or ACSL1 or ACSL6 or ACSL5

141. Long-Chain-Fatty-Acid Coenzyme A Ligase (HMR_0297), EC 6.2.1.3
   ATP + CoA + 9Z-Eicosenoic Acid => AMP + Diphosphate + 9Z-Eicosenoyl Coenzyme A  (cytosol)
   Genes: ACSL4 or ACSBG1 or ACSL3 or ACSBG2 or SLC27A2 or ACSL1 or ACSL6 or ACSL5

142. Long-Chain-Fatty-Acid Coenzyme A Ligase (HMR_0301), EC 6.2.1.3
   ATP + CoA + 8Z,11Z-Eicosadienoic Acid => AMP + Diphosphate + 8Z,11Z-Eicosadienoyl Coenzyme A  (cytosol)
   Genes: ACSL4 or ACSBG1 or ACSL3 or ACSBG2 or SLC27A2 or ACSL1 or ACSL6 or ACSL5

143. Long-Chain-Fatty-Acid Coenzyme A Ligase (HMR_0305), EC 6.2.1.3
   ATP + CoA + 5Z,8Z,11Z-Eicosatrienoic Acid => H+ + AMP + Diphosphate + 5Z,8Z,11Z-Eicosatrienoyl Coenzyme A  (cytosol)
   Genes: ACSL4 or ACSBG1 or ACSL3 or ACSBG2 or SLC27A2 or ACSL1 or ACSL6 or ACSL5

144. Long-Chain-Fatty-Acid Coenzyme A Ligase (HMR_0309), EC 6.2.1.3
   ATP + CoA + Heneicosanoic Acid => AMP + Diphosphate + Heneicosanoyl Coenzyme A  (cytosol)
   Genes: ACSL4 or ACSBG1 or ACSL3 or ACSBG2 or SLC27A2 or ACSL1 or ACSL6 or ACSL5

145. Long-Chain-Fatty-Acid Coenzyme A Ligase (HMR_0323), EC 6.2.1.3
   ATP + CoA + 11Z-Docosenoic Acid => AMP + Diphosphate + 11Z-Docosenoyl Coenzyme A  (cytosol)
   Genes: ACSL4 or ACSBG1 or ACSL3 or ACSBG2 or SLC27A2 or ACSL1 or ACSL6 or ACSL5

146. Long-Chain-Fatty-Acid Coenzyme A Ligase (HMR_0327), EC 6.2.1.3
   ATP + CoA + Tricosanoic Acid => AMP + Diphosphate + Tricosanoyl Coenzyme A  (cytosol)
   Genes: ACSL4 or ACSBG1 or ACSL3 or ACSBG2 or SLC27A2 or ACSL1 or ACSL6 or ACSL5

147. Long-Chain-Fatty-Acid Coenzyme A Ligase (HMR_0345), EC 6.2.1.3
   ATP + CoA + 17Z-Hexacosenoic Acid => AMP + Diphosphate + 17Z-Hexacosenoyl Coenzyme A  (cytosol)
   Genes: ACSL4 or ACSBG1 or ACSL3 or ACSBG2 or SLC27A2 or ACSL1 or ACSL6 or ACSL5

148. Long-Chain-Fatty-Acid Coenzyme A Ligase (HMR_0381), EC 6.2.1.3
   ATP + CoA + 11Z,14Z,17Z-Eicosatrienoic Acid => AMP + Diphosphate + 11Z,14Z,17Z-Eicosatrienoyl Coenzyme A  (cytosol)
   Genes: ACSL4 or ACSBG1 or ACSL3 or ACSBG2 or SLC27A2 or ACSL1 or ACSL6 or ACSL5

149. Very-Long-Chain 3-Oxoacyl Coenzyme A Synthase (HMR_2540), EC 2.3.1.199
   H+ + Malonyl Coenzyme A + 11Z,14Z,17Z-Eicosatrienoyl Coenzyme A => CO2 + CoA + 3-Oxo-Docosa-13,16,19-All-Cis-Trienoyl Coenzyme A  (cytosol)
   Genes: ELOVL5 or ELOVL1 or ELOVL4 or ELOVL3 or ELOVL7 or ELOVL6 or ELOVL2
   Evidence: PMID 10970790

150. Very-Long-Chain 3-Oxoacyl Coenzyme A Reductase (HMR_2541), EC 1.1.1.330
   H+ + NADPH + 3-Oxo-Docosa-13,16,19-All-Cis-Trienoyl Coenzyme A => NADP+ + 3(S)-Hydroxy-Docosa-13,16,19-All-Cis-Trienoyl Coenzyme A  (cytosol)
   Genes: HSD17B12
   Evidence: PMID 10970790

151. Very-Long-Chain (3R)-3-Hydroxyacyl Coenzyme A Dehydratase (HMR_2542), EC 4.2.1.134
   3(S)-Hydroxy-Docosa-13,16,19-All-Cis-Trienoyl Coenzyme A => H2O + Trans,Cis,Cis,Cis-2,13,16,19-Docosatetraenoyl Coenzyme A  (cytosol)
   Genes: HACD3 or HIGD2A or HACD1 or HACD4 or HACD2
   Evidence: PMID 10970790

152. Very-Long-Chain Enoyl Coenzyme A Reductase (HMR_2543), EC 1.3.1.93
   H+ + NADPH + Trans,Cis,Cis,Cis-2,13,16,19-Docosatetraenoyl Coenzyme A => NADP+ + 13Z,16Z,19Z-Docosatrienoyl Coenzyme A  (cytosol)
   Genes: TECR or TECRL
   Evidence: PMID 10970790

153. Long-Chain-Fatty-Acid Coenzyme A Ligase (HMR_0385), EC 6.2.1.3
   ATP + CoA + 13Z,16Z,19Z-Docosatrienoic Acid => AMP + Diphosphate + 13Z,16Z,19Z-Docosatrienoyl Coenzyme A  (cytosol)
   Genes: ACSL4 or ACSBG1 or ACSL3 or ACSBG2 or SLC27A2 or ACSL1 or ACSL6 or ACSL5

154. Long-Chain-Fatty-Acid Coenzyme A Ligase (HMR_0389), EC 6.2.1.3
   ATP + CoA + 10Z,13Z,16Z,19Z-Docosatetraenoic Acid => AMP + Diphosphate + 10Z,13Z,16Z,19Z-Docosatetraenoyl Coenzyme A  (cytosol)
   Genes: ACSL4 or ACSBG1 or ACSL3 or ACSBG2 or SLC27A2 or ACSL1 or ACSL6 or ACSL5

155. Long-Chain-Fatty-Acid Coenzyme A Ligase (HMR_0393), EC 6.2.1.3
   ATP + CoA + 12Z,15Z,18Z,21Z-Tetracosatetraenoic Acid => AMP + Diphosphate + 12Z,15Z,18Z,21Z-Tetracosatetraenoyl Coenzyme A  (cytosol)
   Genes: ACSL4 or ACSBG1 or ACSL3 or ACSBG2 or SLC27A2 or ACSL1 or ACSL6 or ACSL5

156. Long-Chain-Fatty-Acid Coenzyme A Ligase (HMR_0429), EC 6.2.1.3
   ATP + CoA + 11Z,14Z-Eicosadienoic Acid => AMP + Diphosphate + (11Z,14Z)-Icosadienoyl Coenzyme A  (cytosol)
   Genes: ACSL4 or ACSBG1 or ACSL3 or ACSBG2 or SLC27A2 or ACSL1 or ACSL6 or ACSL5

157. Very-Long-Chain 3-Oxoacyl Coenzyme A Synthase (HMR_2433), EC 2.3.1.199
   H+ + Malonyl Coenzyme A + (11Z,14Z)-Icosadienoyl Coenzyme A => CO2 + CoA + 3-Oxodocasa-Cis,Cis-13,16-Dienoyl Coenzyme A  (cytosol)
   Genes: ELOVL5 or ELOVL1 or ELOVL4 or ELOVL3 or ELOVL7 or ELOVL6 or ELOVL2
   Evidence: PMID 10970790

158. Very-Long-Chain 3-Oxoacyl Coenzyme A Reductase (HMR_2434), EC 1.1.1.330
   H+ + NADPH + 3-Oxodocasa-Cis,Cis-13,16-Dienoyl Coenzyme A => NADP+ + (3S)-Hydroxy-Docasa-Cis,Cis-13,16-Dienoyl Coenzyme A  (cytosol)
   Genes: HSD17B12
   Evidence: PMID 10970790

159. Very-Long-Chain (3R)-3-Hydroxyacyl Coenzyme A Dehydratase (HMR_2435), EC 4.2.1.134
   (3S)-Hydroxy-Docasa-Cis,Cis-13,16-Dienoyl Coenzyme A => H2O + Trans,Cis,Cis-2,13,16-Docasatrienoyl Coenzyme A  (cytosol)
   Genes: HACD3 or HIGD2A or HACD1 or HACD4 or HACD2
   Evidence: PMID 10970790

160. Very-Long-Chain Enoyl Coenzyme A Reductase (HMR_2436), EC 1.3.1.93
   H+ + NADPH + Trans,Cis,Cis-2,13,16-Docasatrienoyl Coenzyme A => NADP+ + 13Z,16Z-Docosadienoyl Coenzyme A  (cytosol)
   Genes: TECR or TECRL
   Evidence: PMID 10970790

161. Long-Chain-Fatty-Acid Coenzyme A Ligase (HMR_0433), EC 6.2.1.3
   ATP + CoA + 13Z,16Z-Docosadienoic Acid => AMP + Diphosphate + 13Z,16Z-Docosadienoyl Coenzyme A  (cytosol)
   Genes: ACSL4 or ACSBG1 or ACSL3 or ACSBG2 or SLC27A2 or ACSL1 or ACSL6 or ACSL5

162. Long-Chain-Fatty-Acid Coenzyme A Ligase (HMR_0437), EC 6.2.1.3
   ATP + CoA + 10Z,13Z,16Z-Docosatriynoic Acid => AMP + Diphosphate + 10Z,13Z,16Z-Docosatrienoyl Coenzyme A  (cytosol)
   Genes: ACSL4 or ACSBG1 or ACSL3 or ACSBG2 or SLC27A2 or ACSL1 or ACSL6 or ACSL5

163. Very-Long-Chain 3-Oxoacyl Coenzyme A Synthase (HMR_2259), EC 2.3.1.199
   H+ + Heptadecanoyl Coenzyme A + Malonyl Coenzyme A => CO2 + CoA + 3-Oxononadecanoyl Coenzyme A  (cytosol)
   Genes: ELOVL5 or ELOVL1 or ELOVL4 or ELOVL3 or ELOVL7 or ELOVL6 or ELOVL2
   Evidence: PMID 10479480

164. Very-Long-Chain 3-Oxoacyl Coenzyme A Reductase (HMR_2260), EC 1.1.1.330
   H+ + NADPH + 3-Oxononadecanoyl Coenzyme A => NADP+ + 3-Hydroxynonadecanoyl Coenzyme A  (cytosol)
   Genes: HSD17B12
   Evidence: PMID 10479480

165. Very-Long-Chain (3R)-3-Hydroxyacyl Coenzyme A Dehydratase (HMR_2261), EC 4.2.1.134
   3-Hydroxynonadecanoyl Coenzyme A => H2O + (2E)-Nonadecenoyl Coenzyme A  (cytosol)
   Genes: HACD3 or HIGD2A or HACD1 or HACD4 or HACD2
   Evidence: PMID 10479480

166. Very-Long-Chain Enoyl Coenzyme A Reductase (HMR_2262), EC 1.3.1.93
   H+ + NADPH + (2E)-Nonadecenoyl Coenzyme A => NADP+ + Nonadecanoyl Coenzyme A  (cytosol)
   Genes: TECR or TECRL
   Evidence: PMID 10479480

167. Stearoyl Coenzyme A 9-Desaturase (HMR_2288), EC 1.14.19.1
   Oxygen + H+ + NADPH + Heptadecanoyl Coenzyme A => 2 H2O + NADP+ + 10Z-Heptadecenoyl Coenzyme A  (cytosol)
   Genes: SCD or SCD5

168. Stearoyl Coenzyme A 9-Desaturase (HMR_2289), EC 1.14.19.1
   Oxygen + H+ + NADPH + Heptadecanoyl Coenzyme A => 2 H2O + NADP+ + 9Z-Heptadecenoyl Coenzyme A  (cytosol)
   Genes: SCD or SCD5

169. Linoleoyl Coenzyme A, Ferrocytochrome B5:Oxygen Oxidoreductase (6, 7 Cis-Dehydrogenating) (HMR_2368), EC 1.14.19.3
   Oxygen + H+ + NADPH + Linoleic Coenzyme A => 2 H2O + NADP+ + Gamma-Linolenoyl Coenzyme A  (cytosol)
   Genes: FADS2 or FADS1 or FADS3

170. HMR 2374 (HMR_2374), EC 2.3.1.85
   H+ + NADPH + 3-Oxo-Dihomo-Gama-Linolenoyl Coenzyme A => NADP+ + 3(S)-Hydroxy-Dihomo-Gama-Linolenoyl Coenzyme A  (cytosol)

171. HMR 2376 (HMR_2376), EC 2.3.1.85
   3(S)-Hydroxy-Dihomo-Gama-Linolenoyl Coenzyme A => H2O + Trans-2-Cis,Cis,Cis-8,11,14-Eicosatetraenoyl Coenzyme A  (cytosol)

172. HMR 2391 (HMR_2391), EC 2.3.1.85
   H+ + NADPH + 2E,7Z,10Z,13Z,16Z-Docosapentaenoyl Coenzyme A => NADP+ + Adrenoyl Coenzyme A  (cytosol)

173. HMR 2403 (HMR_2403), EC 2.3.1.85
   Oxygen + H+ + NADPH + (9Z,12Z,15Z,18Z)-Tetracosatetraenoyl Coenzyme A => 2 H2O + NADP+ + Tetracosa-6,9,12,15,18-All-Cis-Pentaenoyl Coenzyme A  (cytosol)

174. HMR 2472 (HMR_2472), EC 1.14.19.-
   Oxygen + H+ + NADPH + Alpha-Linolenoyl Coenzyme A => 2 H2O + NADP+ + Stearidonoyl Coenzyme A  (cytosol)
   Genes: FADS2 or FADS1 or FADS3

175. Very-Long-Chain 3-Oxoacyl Coenzyme A Synthase (HMR_2530), EC 2.3.1.199
   H+ + Alpha-Linolenoyl Coenzyme A + Malonyl Coenzyme A => CO2 + CoA + 3-Oxoeicosa-Cis,Cis,Cis-11,14,17-Trienoyl Coenzyme A  (cytosol)
   Genes: ELOVL5 or ELOVL1 or ELOVL4 or ELOVL3 or ELOVL7 or ELOVL6 or ELOVL2
   Evidence: PMID 10970790

176. Very-Long-Chain 3-Oxoacyl Coenzyme A Reductase (HMR_2533), EC 1.1.1.330
   H+ + NADPH + 3-Oxoeicosa-Cis,Cis,Cis-11,14,17-Trienoyl Coenzyme A => NADP+ + (3S)-Hydroxy-Eicosa-Cis,Cis,Cis-11,14,17-Trienoyl Coenzyme A  (cytosol)
   Genes: HSD17B12
   Evidence: PMID 10970790

177. Very-Long-Chain (3R)-3-Hydroxyacyl Coenzyme A Dehydratase (HMR_2535), EC 4.2.1.134
   (3S)-Hydroxy-Eicosa-Cis,Cis,Cis-11,14,17-Trienoyl Coenzyme A => H2O + Trans,Cis,Cis,Cis-2,11,14,17-Eicosatetraenoyl Coenzyme A  (cytosol)
   Genes: HACD3 or HIGD2A or HACD1 or HACD4 or HACD2
   Evidence: PMID 10970790

178. Very-Long-Chain Enoyl Coenzyme A Reductase (HMR_2537), EC 1.3.1.93
   H+ + NADPH + Trans,Cis,Cis,Cis-2,11,14,17-Eicosatetraenoyl Coenzyme A => NADP+ + 11Z,14Z,17Z-Eicosatrienoyl Coenzyme A  (cytosol)
   Genes: TECR or TECRL
   Evidence: PMID 10970790

179. HMR 2560 (HMR_2560), EC 1.14.19.1
   H2O + 15R-Hydroxy-5Z,8Z,11Z,13E,17Z-Eicosapentaenoic Acid <=> 2 H+ + 15(S)-Hydroperoxy-Epe  (cytosol)

180. HMR 2558 (HMR_2558), EC 1.3.1.93
   2 H+ + 15(S)-Hydroperoxy-Epe => 15S-Hydroperoxyeicosatetraenoate  (cytosol)

181. HMR 2571 (HMR_2571), EC 1.14.19.1
   H2O + 15R-Hydroxy-5Z,8Z,11Z,13E,17Z-Eicosapentaenoic Acid <=> 2 H+ + 15(S)-Hydroperoxy-Epe  (endoplasmic reticulum)

182. Prostaglandin-Endoperoxide Synthase (HMR_2581), EC 1.14.99.1
   2 Oxygen + H+ + NADPH + Timnodonic Acid C20:5, N-3 => H2O + NADP+ + Prostaglandin H3  (cytosol)
   Genes: PTGS2 or PTGS1 or TBCB

183. Long-Chain-Fatty-Acid Coenzyme A Ligase (HMR_2942), EC 6.2.1.3
   ATP + CoA + Dodecanoic Acid => AMP + Diphosphate + Lauroyl Coenzyme A  (endoplasmic reticulum)
   Genes: ACSL4 or ACSBG1 or ACSL3 or ACSBG2 or SLC27A2 or ACSL1 or ACSL6 or ACSL5

184. Long-Chain-Fatty-Acid Coenzyme A Ligase (HMR_2943), EC 6.2.1.3
   ATP + CoA + Tridecanoic Acid => AMP + Diphosphate + Tridecanoyl Coenzyme A  (endoplasmic reticulum)
   Genes: ACSL4 or ACSBG1 or ACSL3 or ACSBG2 or SLC27A2 or ACSL1 or ACSL6 or ACSL5

185. Long-Chain-Fatty-Acid Coenzyme A Ligase (HMR_2944), EC 6.2.1.3
   ATP + CoA + Tetradecanoic Acid => AMP + Diphosphate + Myristoyl Coenzyme A  (endoplasmic reticulum)
   Genes: ACSL4 or ACSBG1 or ACSL3 or ACSBG2 or SLC27A2 or ACSL1 or ACSL6 or ACSL5

186. Long-Chain-Fatty-Acid Coenzyme A Ligase (HMR_2945), EC 6.2.1.3
   ATP + CoA + 5Z-Tetradecenoic Acid => AMP + Diphosphate + 5Z-Tetradecenoyl Coenzyme A  (endoplasmic reticulum)
   Genes: ACSL4 or ACSBG1 or ACSL3 or ACSBG2 or SLC27A2 or ACSL1 or ACSL6 or ACSL5

187. Long-Chain-Fatty-Acid Coenzyme A Ligase (HMR_2946), EC 6.2.1.3
   ATP + CoA + 9E-Tetradecenoic Acid (N-C14:1) => AMP + Diphosphate + 9E-Tetradecenoyl Coenzyme A  (endoplasmic reticulum)
   Genes: ACSL4 or ACSBG1 or ACSL3 or ACSBG2 or SLC27A2 or ACSL1 or ACSL6 or ACSL5

188. Long-Chain-Fatty-Acid Coenzyme A Ligase (HMR_2947), EC 6.2.1.3
   ATP + CoA + 7Z-Tetradecenoic Acid => AMP + Diphosphate + Cis-Myrist-7-Enoyl Coenzyme A  (endoplasmic reticulum)
   Genes: ACSL4 or ACSBG1 or ACSL3 or ACSBG2 or SLC27A2 or ACSL1 or ACSL6 or ACSL5

189. Long-Chain-Fatty-Acid Coenzyme A Ligase (HMR_2948), EC 6.2.1.3
   ATP + CoA + Pentadecanoic Acid => AMP + Diphosphate + Pentadecanoyl Coenzyme A  (endoplasmic reticulum)
   Genes: ACSL4 or ACSBG1 or ACSL3 or ACSBG2 or SLC27A2 or ACSL1 or ACSL6 or ACSL5

190. Long-Chain-Fatty-Acid Coenzyme A Ligase (HMR_2951), EC 6.2.1.3
   ATP + CoA + 7Z-Hexadecenoic Acid => AMP + Diphosphate + 7Z-Hexadecenoyl Coenzyme A  (endoplasmic reticulum)
   Genes: ACSL4 or ACSBG1 or ACSL3 or ACSBG2 or SLC27A2 or ACSL1 or ACSL6 or ACSL5

191. Long-Chain-Fatty-Acid Coenzyme A Ligase (HMR_2954), EC 6.2.1.3
   ATP + CoA + Margaric Acid => AMP + Diphosphate + Heptadecanoyl Coenzyme A  (endoplasmic reticulum)
   Genes: ACSL4 or ACSBG1 or ACSL3 or ACSBG2 or SLC27A2 or ACSL1 or ACSL6 or ACSL5

192. Long-Chain-Fatty-Acid Coenzyme A Ligase (HMR_2955), EC 6.2.1.3
   ATP + CoA + 10Z-Heptadecenoic Acid => AMP + Diphosphate + 10Z-Heptadecenoyl Coenzyme A  (endoplasmic reticulum)
   Genes: ACSL4 or ACSBG1 or ACSL3 or ACSBG2 or SLC27A2 or ACSL1 or ACSL6 or ACSL5

193. Long-Chain-Fatty-Acid Coenzyme A Ligase (HMR_2956), EC 6.2.1.3
   ATP + CoA + 9Z-Heptadecenoic Acid => AMP + Diphosphate + 9Z-Heptadecenoyl Coenzyme A  (endoplasmic reticulum)
   Genes: ACSL4 or ACSBG1 or ACSL3 or ACSBG2 or SLC27A2 or ACSL1 or ACSL6 or ACSL5

194. Long-Chain-Fatty-Acid Coenzyme A Ligase (HMR_2961), EC 6.2.1.3
   ATP + CoA + (9E)-Octadecenoic Acid => AMP + Diphosphate + 9E-Octadecenoic Acid  (endoplasmic reticulum)
   Genes: ACSL4 or ACSBG1 or ACSL3 or ACSBG2 or SLC27A2 or ACSL1 or ACSL6 or ACSL5

195. Long-Chain-Fatty-Acid Coenzyme A Ligase (HMR_2962), EC 6.2.1.3
   ATP + CoA + 13Z-Octadecenoic Acid => AMP + Diphosphate + 13Z-Octadecenoyl Coenzyme A  (endoplasmic reticulum)
   Genes: ACSL4 or ACSBG1 or ACSL3 or ACSBG2 or SLC27A2 or ACSL1 or ACSL6 or ACSL5

196. Long-Chain-Fatty-Acid Coenzyme A Ligase (HMR_2963), EC 6.2.1.3
   ATP + CoA + Vaccenic Acid => AMP + Diphosphate + 11Z-Octadecenoyl Coenzyme A  (endoplasmic reticulum)
   Genes: ACSL4 or ACSBG1 or ACSL3 or ACSBG2 or SLC27A2 or ACSL1 or ACSL6 or ACSL5

197. Long-Chain-Fatty-Acid Coenzyme A Ligase (HMR_2964), EC 6.2.1.3
   ATP + CoA + Linoelaidic Acid (All Trans C18:2) => AMP + Diphosphate + (6Z,9Z)-Octadecadienoyl Coenzyme A  (endoplasmic reticulum)
   Genes: ACSL4 or ACSBG1 or ACSL3 or ACSBG2 or SLC27A2 or ACSL1 or ACSL6 or ACSL5

198. Long-Chain-Fatty-Acid Coenzyme A Ligase (HMR_2965), EC 6.2.1.3
   ATP + CoA + Nonadecanoic Acid => AMP + Diphosphate + Nonadecanoyl Coenzyme A  (endoplasmic reticulum)
   Genes: ACSL4 or ACSBG1 or ACSL3 or ACSBG2 or SLC27A2 or ACSL1 or ACSL6 or ACSL5

199. Long-Chain-Fatty-Acid Coenzyme A Ligase (HMR_2966), EC 6.2.1.3
   ATP + CoA + Arachidic Acid => AMP + Diphosphate + Arachidoyl Coenzyme A  (endoplasmic reticulum)
   Genes: ACSL4 or ACSBG1 or ACSL3 or ACSBG2 or SLC27A2 or ACSL1 or ACSL6 or ACSL5

200. Long-Chain-Fatty-Acid Coenzyme A Ligase (HMR_2967), EC 6.2.1.3
   ATP + CoA + 11-Cis-Eicosenoate => AMP + Diphosphate + 11Z-Eicosenoyl Coenzyme A  (endoplasmic reticulum)
   Genes: ACSL4 or ACSBG1 or ACSL3 or ACSBG2 or SLC27A2 or ACSL1 or ACSL6 or ACSL5

201. Long-Chain-Fatty-Acid Coenzyme A Ligase (HMR_2968), EC 6.2.1.3
   ATP + CoA + 13Z-Eicosenoic Acid => AMP + Diphosphate + 13Z-Eicosenoyl Coenzyme A  (endoplasmic reticulum)
   Genes: ACSL4 or ACSBG1 or ACSL3 or ACSBG2 or SLC27A2 or ACSL1 or ACSL6 or ACSL5

202. Long-Chain-Fatty-Acid Coenzyme A Ligase (HMR_2969), EC 6.2.1.3
   ATP + CoA + 9Z-Eicosenoic Acid => AMP + Diphosphate + 9Z-Eicosenoyl Coenzyme A  (endoplasmic reticulum)
   Genes: ACSL4 or ACSBG1 or ACSL3 or ACSBG2 or SLC27A2 or ACSL1 or ACSL6 or ACSL5

203. Long-Chain-Fatty-Acid Coenzyme A Ligase (HMR_2970), EC 6.2.1.3
   ATP + CoA + 8Z,11Z-Eicosadienoic Acid => AMP + Diphosphate + 8Z,11Z-Eicosadienoyl Coenzyme A  (endoplasmic reticulum)
   Genes: ACSL4 or ACSBG1 or ACSL3 or ACSBG2 or SLC27A2 or ACSL1 or ACSL6 or ACSL5

204. Long-Chain-Fatty-Acid Coenzyme A Ligase (HMR_2971), EC 6.2.1.3
   ATP + CoA + 5Z,8Z,11Z-Eicosatrienoic Acid => AMP + H+ + Diphosphate + 5Z,8Z,11Z-Eicosatrienoyl Coenzyme A  (endoplasmic reticulum)
   Genes: ACSL4 or ACSBG1 or ACSL3 or ACSBG2 or SLC27A2 or ACSL1 or ACSL6 or ACSL5

205. Long-Chain-Fatty-Acid Coenzyme A Ligase (HMR_2972), EC 6.2.1.3
   ATP + CoA + Heneicosanoic Acid => AMP + Diphosphate + Heneicosanoyl Coenzyme A  (endoplasmic reticulum)
   Genes: ACSL4 or ACSBG1 or ACSL3 or ACSBG2 or SLC27A2 or ACSL1 or ACSL6 or ACSL5

206. Long-Chain-Fatty-Acid Coenzyme A Ligase (HMR_2973), EC 6.2.1.3
   ATP + CoA + Docosanoic Acid => AMP + Diphosphate + Docosanoyl Coenzyme A  (endoplasmic reticulum)
   Genes: ACSL4 or ACSBG1 or ACSL3 or ACSBG2 or SLC27A2 or ACSL1 or ACSL6 or ACSL5

207. Long-Chain-Fatty-Acid Coenzyme A Ligase (HMR_2974), EC 6.2.1.3
   ATP + CoA + 13-Docosenoate => AMP + Diphosphate + Docosenoyl Coenzyme A  (endoplasmic reticulum)
   Genes: ACSL4 or ACSBG1 or ACSL3 or ACSBG2 or SLC27A2 or ACSL1 or ACSL6 or ACSL5

208. Long-Chain-Fatty-Acid Coenzyme A Ligase (HMR_2975), EC 6.2.1.3
   ATP + CoA + 11Z-Docosenoic Acid => AMP + Diphosphate + 11Z-Docosenoyl Coenzyme A  (endoplasmic reticulum)
   Genes: ACSL4 or ACSBG1 or ACSL3 or ACSBG2 or SLC27A2 or ACSL1 or ACSL6 or ACSL5

209. Long-Chain-Fatty-Acid Coenzyme A Ligase (HMR_2976), EC 6.2.1.3
   ATP + CoA + Tricosanoic Acid => AMP + Diphosphate + Tricosanoyl Coenzyme A  (endoplasmic reticulum)
   Genes: ACSL4 or ACSBG1 or ACSL3 or ACSBG2 or SLC27A2 or ACSL1 or ACSL6 or ACSL5

210. Long-Chain-Fatty-Acid Coenzyme A Ligase (HMR_2977), EC 6.2.1.3
   ATP + CoA + Lignocerate => AMP + Diphosphate + Tetracosanoyl Coenzyme A  (endoplasmic reticulum)
   Genes: ACSL4 or ACSBG1 or ACSL3 or ACSBG2 or SLC27A2 or ACSL1 or ACSL6 or ACSL5

211. Long-Chain-Fatty-Acid Coenzyme A Ligase (HMR_2978), EC 6.2.1.3
   ATP + CoA + Nervonic Acid => AMP + Diphosphate + Cis-15-Tetracosenoyl Coenzyme A  (endoplasmic reticulum)
   Genes: ACSL4 or ACSBG1 or ACSL3 or ACSBG2 or SLC27A2 or ACSL1 or ACSL6 or ACSL5

212. Long-Chain-Fatty-Acid Coenzyme A Ligase (HMR_2979), EC 6.2.1.3
   ATP + CoA + Cerotic Acid => AMP + Diphosphate + Hexacosanoyl Coenzyme A  (endoplasmic reticulum)
   Genes: ACSL4 or ACSBG1 or ACSL3 or ACSBG2 or SLC27A2 or ACSL1 or ACSL6 or ACSL5

213. Long-Chain-Fatty-Acid Coenzyme A Ligase (HMR_2980), EC 6.2.1.3
   ATP + CoA + 17Z-Hexacosenoic Acid => AMP + Diphosphate + 17Z-Hexacosenoyl Coenzyme A  (endoplasmic reticulum)
   Genes: ACSL4 or ACSBG1 or ACSL3 or ACSBG2 or SLC27A2 or ACSL1 or ACSL6 or ACSL5

214. Long-Chain-Fatty-Acid Coenzyme A Ligase (HMR_2982), EC 6.2.1.3
   ATP + CoA + Stearidonic Acid C18:4, N-3 => AMP + Diphosphate + Stearidonoyl Coenzyme A  (endoplasmic reticulum)
   Genes: ACSL4 or ACSBG1 or ACSL3 or ACSBG2 or SLC27A2 or ACSL1 or ACSL6 or ACSL5

215. Long-Chain-Fatty-Acid Coenzyme A Ligase (HMR_2983), EC 6.2.1.3
   ATP + CoA + Omega-3-Arachidonic Acid => AMP + Diphosphate + (8Z,11Z,14Z,17Z)-Eicosatetraenoyl Coenzyme A  (endoplasmic reticulum)
   Genes: ACSL4 or ACSBG1 or ACSL3 or ACSBG2 or SLC27A2 or ACSL1 or ACSL6 or ACSL5

216. Long-Chain-Fatty-Acid Coenzyme A Ligase (HMR_2985), EC 6.2.1.3
   ATP + CoA + Docosapentaenoic Acid => AMP + Diphosphate + Docosa-7,10,13,16,19-All-Cis-Pentaenoyl Coenzyme A  (endoplasmic reticulum)
   Genes: ACSL4 or ACSBG1 or ACSL3 or ACSBG2 or SLC27A2 or ACSL1 or ACSL6 or ACSL5

217. Long-Chain-Fatty-Acid Coenzyme A Ligase (HMR_2986), EC 6.2.1.3
   ATP + CoA + 9Z,12Z,15Z,18Z,21Z-Tetracosapentaenoic Acid => AMP + Diphosphate + (9Z,12Z,15Z,18Z,21Z)-Tetracosapentaenoyl Coenzyme A  (endoplasmic reticulum)
   Genes: ACSL4 or ACSBG1 or ACSL3 or ACSBG2 or SLC27A2 or ACSL1 or ACSL6 or ACSL5

218. Long-Chain-Fatty-Acid Coenzyme A Ligase (HMR_2988), EC 6.2.1.3
   ATP + CoA + Cervonic Acid, C22:6 N-3 => AMP + Diphosphate + Cervonyl Coenzyme A  (endoplasmic reticulum)
   Genes: ACSL4 or ACSBG1 or ACSL3 or ACSBG2 or SLC27A2 or ACSL1 or ACSL6 or ACSL5

219. Long-Chain-Fatty-Acid Coenzyme A Ligase (HMR_2989), EC 6.2.1.3
   ATP + CoA + 11Z,14Z,17Z-Eicosatrienoic Acid => AMP + Diphosphate + 11Z,14Z,17Z-Eicosatrienoyl Coenzyme A  (endoplasmic reticulum)
   Genes: ACSL4 or ACSBG1 or ACSL3 or ACSBG2 or SLC27A2 or ACSL1 or ACSL6 or ACSL5

220. Long-Chain-Fatty-Acid Coenzyme A Ligase (HMR_2990), EC 6.2.1.3
   ATP + CoA + 13Z,16Z,19Z-Docosatrienoic Acid => AMP + Diphosphate + 13Z,16Z,19Z-Docosatrienoyl Coenzyme A  (endoplasmic reticulum)
   Genes: ACSL4 or ACSBG1 or ACSL3 or ACSBG2 or SLC27A2 or ACSL1 or ACSL6 or ACSL5

221. Long-Chain-Fatty-Acid Coenzyme A Ligase (HMR_2994), EC 6.2.1.3
   ATP + CoA + Dihomo-Gamma-Linolenate => AMP + Diphosphate + Dihomo-Gamma-Linolenyl Coenzyme A  (endoplasmic reticulum)
   Genes: ACSL4 or ACSBG1 or ACSL3 or ACSBG2 or SLC27A2 or ACSL1 or ACSL6 or ACSL5

222. Long-Chain-Fatty-Acid Coenzyme A Ligase (HMR_2998), EC 6.2.1.3
   ATP + CoA + Adrenic Acid => AMP + Diphosphate + Adrenoyl Coenzyme A  (endoplasmic reticulum)
   Genes: ACSL4 or ACSBG1 or ACSL3 or ACSBG2 or SLC27A2 or ACSL1 or ACSL6 or ACSL5

223. Long-Chain-Fatty-Acid Coenzyme A Ligase (HMR_2999), EC 6.2.1.3
   ATP + CoA + 9Z,12Z,15Z,18Z-Tetracosatetraenoic Acid => AMP + Diphosphate + (9Z,12Z,15Z,18Z)-Tetracosatetraenoyl Coenzyme A  (endoplasmic reticulum)
   Genes: ACSL4 or ACSBG1 or ACSL3 or ACSBG2 or SLC27A2 or ACSL1 or ACSL6 or ACSL5

224. Long-Chain-Fatty-Acid Coenzyme A Ligase (HMR_3001), EC 6.2.1.3
   ATP + CoA + (4Z,7Z,10Z,13Z,16Z)-Docosa-4,7,10,13,16-Pentaenoic Acid => AMP + Diphosphate + (4Z,7Z,10Z,13Z,16Z)-Docosapentaenoyl Coenzyme A  (endoplasmic reticulum)
   Genes: ACSL4 or ACSBG1 or ACSL3 or ACSBG2 or SLC27A2 or ACSL1 or ACSL6 or ACSL5

225. Long-Chain-Fatty-Acid Coenzyme A Ligase (HMR_3002), EC 6.2.1.3
   ATP + CoA + 11Z,14Z-Eicosadienoic Acid => AMP + Diphosphate + (11Z,14Z)-Icosadienoyl Coenzyme A  (endoplasmic reticulum)
   Genes: ACSL4 or ACSBG1 or ACSL3 or ACSBG2 or SLC27A2 or ACSL1 or ACSL6 or ACSL5

226. Long-Chain-Fatty-Acid Coenzyme A Ligase (HMR_3003), EC 6.2.1.3
   ATP + CoA + 13Z,16Z-Docosadienoic Acid => AMP + Diphosphate + 13Z,16Z-Docosadienoyl Coenzyme A  (endoplasmic reticulum)
   Genes: ACSL4 or ACSBG1 or ACSL3 or ACSBG2 or SLC27A2 or ACSL1 or ACSL6 or ACSL5

227. 2, 4-Dienoyl Coenzyme A Reductase (NADPH) (HMR_3446), EC 1.3.1.34
   H+ + NADPH + 2-Trans-Cis,Cis,Cis,Cis-4,8,11,14-Eicosapentaenoyl Coenzyme A => NADP+ + Trans-3-Cis-8,11,14-Eicosatetraenoyl Coenzyme A  (mitochondrion)
   Genes: DECR1 or DECR2
   Evidence: PMID 10407780, 7775433

228. Dodecenoyl Coenzyme A Isomerase (HMR_3447), EC 5.3.3.8, 5.3.3.-
   Trans-3-Cis-8,11,14-Eicosatetraenoyl Coenzyme A => Trans-2-Cis,Cis,Cis-8,11,14-Eicosatetraenoyl Coenzyme A  (mitochondrion)
   Genes: ECH1 or ECI1 or ECI2
   Evidence: PMID 10407780, 7775433

229. Enoyl Coenzyme A Hydratase (HMR_3449), EC 4.2.1.17
   H2O + Trans-2-Cis,Cis,Cis-8,11,14-Eicosatetraenoyl Coenzyme A => 3(S)-Hydroxy-Dihomo-Gama-Linolenoyl Coenzyme A  (mitochondrion)
   Genes: HADHA or ECHS1
   Evidence: PMID 7775433, 10407780, 10970790

230. 3-Hydroxyacyl Coenzyme A Dehydrogenase (HMR_3450), EC 1.1.1.35, 1.1.1.211
   NAD+ + 3(S)-Hydroxy-Dihomo-Gama-Linolenoyl Coenzyme A => H+ + NADH + 3-Oxo-Dihomo-Gama-Linolenoyl Coenzyme A  (mitochondrion)
   Genes: HSD17B10 or HADHA or HADH
   Evidence: PMID 7775433, 10407780, 10970790

231. Acetyl Coenzyme A C-Acyltransferase (HMR_3451), EC 2.3.1.16, 1.1.1.211
   CoA + 3-Oxo-Dihomo-Gama-Linolenoyl Coenzyme A => Acetyl Coenzyme A + Gamma-Linolenoyl Coenzyme A  (mitochondrion)
   Genes: HADHA or HADHB or ACAA2
   Evidence: PMID 10407780, 7775433

232. Acetyl Coenzyme A C-Acyltransferase (HMR_3455), EC 2.3.1.16, 1.1.1.211
   Acetyl Coenzyme A + 4Z,7Z,10Z-Hexadecatrienoyl Coenzyme A <=> CoA + 3-Oxo-6Z,9Z,12Z-Octadecatrienoyl Coenzyme A  (mitochondrion)
   Genes: HADHA or HADHB or ACAA2
   Evidence: PMID 10407780, 7775433

233. 3-Hydroxyacyl Coenzyme A Dehydrogenase (HMR_3454), EC 1.1.1.35, 1.1.1.211
   NAD+ + 3(S)-Hydroxy-6Z,9Z,12Z-Octadecatrienoyl Coenzyme A <=> H+ + NADH + 3-Oxo-6Z,9Z,12Z-Octadecatrienoyl Coenzyme A  (mitochondrion)
   Genes: HSD17B10 or HADHA or HADH
   Evidence: PMID 10407780, 7775433

234. Medium-Chain Acyl Coenzyme A Dehydrogenase (HMR_3452), EC 1.3.8.7, 1.3.8.8, 1.3.8.9, 1.3.99.-
   FAD + Gamma-Linolenoyl Coenzyme A => FADH2 + 2E,6Z,9Z,12Z-Octadecatetraenoyl Coenzyme A  (mitochondrion)
   Genes: ACADVL or ACADL or ACADM or ACAD9
   Evidence: PMID 10407780, 7775433

235. Enoyl Coenzyme A Hydratase (HMR_3453), EC 4.2.1.17
   H2O + 2E,6Z,9Z,12Z-Octadecatetraenoyl Coenzyme A => 3(S)-Hydroxy-6Z,9Z,12Z-Octadecatrienoyl Coenzyme A  (mitochondrion)
   Genes: HADHA or ECHS1
   Evidence: PMID 10407780, 7775433

236. Medium-Chain Acyl Coenzyme A Dehydrogenase (HMR_3448), EC 1.3.8.7, 1.3.8.8, 1.3.8.9, 1.3.99.-
   FAD + Dihomo-Gamma-Linolenyl Coenzyme A => FADH2 + Trans-2-Cis,Cis,Cis-8,11,14-Eicosatetraenoyl Coenzyme A  (mitochondrion)
   Genes: ACADVL or ACADL or ACADM or ACAD9

237. Medium-Chain Acyl Coenzyme A Dehydrogenase (HMR_3456), EC 1.3.8.7, 1.3.8.8, 1.3.8.9, 1.3.99.-
   Oxygen + 4Z,7Z,10Z-Hexadecatrienoyl Coenzyme A => Hydrogen Peroxide + 2E,4Z,7Z,10Z-Hexadecatetraenoyl Coenzyme A  (mitochondrion)
   Genes: ACADVL or ACADL or ACADM or ACAD9
   Evidence: PMID 10407780, 7775433

238. 2, 4-Dienoyl Coenzyme A Reductase (NADPH) (HMR_3457), EC 1.3.1.34
   H+ + NADPH + 2E,4Z,7Z,10Z-Hexadecatetraenoyl Coenzyme A <=> NADP+ + 3Z,7Z,10Z-Hexadecatrienoyl Coenzyme A  (mitochondrion)
   Genes: DECR1 or DECR2
   Evidence: PMID 10407780, 7775433

239. Long-Chain-Fatty-Acid Coenzyme A Ligase (HMR_2957), EC 6.2.1.3
   ATP + CoA + Octadecanoate (N-C18:0) => AMP + Diphosphate + Stearoyl Coenzyme A (N-C18:0 Coenzyme A)  (endoplasmic reticulum)
   Genes: ACSL4 or ACSBG1 or ACOT2 or ACSL3 or ACSBG2 or SLC27A2 or ACSL1 or ACSL6 or ACOT4 or ACSL5
   Evidence: PMID 8584017